Reaction pattern (SMIRKS) and its reactant and product patterns
[#6,#8:6]=,:[#6:5]-[#6;!$(C([#1,#8])([H])(C([O-])=O)c1ccccc1)!$(C(C(=O)[O-])[C;R0]=[C;R0]):1]-[#6](-[#8-])=O
[$([H]C[C;R0](=O)[CH2]C([#8-])=O),$([O-]C(=O)CC(=O)C=CC([O-])=O),$(OC1[#6]=,:[#6]-[#6]=,:[#6]C1O),$(CC(O)(O)C(O)=O),$([#1A]C([#6])(O)C([#8-])=O)]
[#6,#8:6]=,:[#6:5]-[#6:1]

Rule 2- or 3- substituted Carboxylate > RH + CO2: [#6,#8:6]=,:[#6:5]-[#6;!$(C([#1,#8])([H])(C([O-])=O)c1ccccc1)!$(C(C(=O)[O-])[C;R0]=[C;R0]):1]-[#6](-[#8-])=O>>[#6,#8:6]=,:[#6:5]-[#6:1]